MNXR203686: reaction in the MetaNetX namespace

Reaction: reduced [NADPH--hemoprotein reductase] + O2 + a steroid = oxidized [NADPH--hemoprotein reductase] + a 15alpha-hydroxy steroid + H2O
Not balanced or not checked.
Compounds:
- reduced [NADPH--hemoprotein reductase] (MNXM1090405; rheaG:11964)
- O2 (MNXM735438; chebi:15379), O2, charge 0, SMILES O=O
- a steroid (MNXM739430; chebi:35341), C19H31*, charge 0, SMILES [*]C1CCC2C3CCC4CCCCC4(C)C3CCC12C
- oxidized [NADPH--hemoprotein reductase] (MNXM1090406; rheaG:11965)
- a 15alpha-hydroxy steroid (MNXM150215; chebi:83147), C19H31O*, charge 0, SMILES [*]C1C[C@H](O)C2C3CCC4CCCCC4(C)C3CCC12C
- H2O (WATER; mnx:WATER), H2O, charge 0, SMILES [H]O[H]

The same reaction in each source database:
- Rhea 83179: a steroid + reduced [NADPH--hemoprotein reductase] + O2 = a 15alpha-hydroxy steroid + oxidized [NADPH--hemoprotein reductase] + H2O + H(+)
